3-(4-deoxy-beta-D-gluc-4-enuronosyl)-2-O-sulfate-N-acetyl-D-galactosamine (cpd23901) in ModelSEED biochemistry

formula C14H19NO14S, charge -2, mass 459.0; SMILES CC(=O)N[C@@H]1[C@@H](O[C@@H]2OC(C(=O)[O-])=C[C@H](O)[C@H]2OS(=O)(=O)[O-])[C@@H](O)[C@@H](CO)O[C@H]1O; InChIKey ZEUCJYOQJTZLFJ-RBCDGZSOSA-L

Synonyms: 2-(acetylamino)-2-deoxy-3-O-(4-deoxy-2-O-sulfonato-alpha-L-threo-hex-4-enopyranuronosyl)-beta-D-galactopyranose; 2-acetamido-2-deoxy-3-O-(4-deoxy-2-O-sulfonato-alpha-L-threo-hex-4-enopyranuronosyl)-beta-D-galactopyranose; 4-deoxy-Delta(4)-beta-D-GlcpA2S-(1->3)-beta-D-GalpNAc; 4-deoxy-beta-D-gluc-4-enuronosyl-2-O-sulfate-(1,3)-N-acetyl-D-galactosamine; 4-deoxy-beta-D-gluc-4-enuronosyl-2-sulfate-(1,3)-N-acetyl-beta-D-galactosamine; 4-deoxy-delta4-beta-D-GlcAp2S-(1->3)-beta-D-GalNAc; beta-D-4-deoxy-delta4-GlcAp2S-(1->3)-beta-D-GalNAc; chondroitin disaccharide (2'S-monosulfated)

MetaCyc CPD-13474, CPD-15035; ChEBI 63274

Consumed in:
- H2O + 3-(4-deoxy-beta-D-gluc-4-enuronosyl)-2-O-sulfate-N-acetyl-D-galactosamine <=> N-acetyl-D-galactosamine + 5-dehydro-4-deoxy-2-O-sulfo-D-glucuronate (rxn47596)
- H2O + 3-(4-deoxy-beta-D-gluc-4-enuronosyl)-2-O-sulfate-N-acetyl-D-galactosamine <=> N-Acetyl-beta-D-galactosamine + 5-dehydro-4-deoxy-2-O-sulfo-D-glucuronate (rxn50016)